Biosynthesis of valinomycin in Rothia nasimurium

Organism: Rothia nasimurium (NCBI taxon 85336)
Biosynthetic class: NRPS, Type I
Locus: LXWF01000040.1, positions 260465-281286
Annotation: completeness unknown, quality questionable.

Compounds
valinomycin: C54H90N6O18, 1110.6312 Da; SMILES CC(C)[C@@H]1NC(=O)C(C)OC(=O)[C@H](NC(=O)[C@H](OC(=O)[C@@H](NC(=O)[C@H](C)OC(=O)[C@H](NC(=O)[C@H](OC(=O)[C@@H](NC(=O)[C@H](C)OC(=O)[C@H](NC(=O)[C@H](OC1=O)C(C)C)C(C)C)C(C)C)C(C)C)C(C)C)C(C)C)C(C)C)C(C)C; bioactivity: anti-Gram-positive at 9.0 micromolar, anti-Gram-negative at 9.0 micromolar, cytotoxic at 30.0 nanomolar; database ids pubchem:3000706, npatlas:NPA06953

Genes, in cluster order
A7979_04505 (ORC16616.1; 210 aa, - strand): hypothetical protein. predicted role: biosynthetic, additional; domain order ACPS
A7979_04510 (ORC16571.1; 268 aa, - strand): hypothetical protein
A7979_04515 (ORC16572.1; 290 aa, - strand): hypothetical protein. predicted role: transport
A7979_04520 (ORC16617.1; 2656 aa, - strand): hypothetical protein. predicted role: biosynthetic; domain order AMP-binding - PKS_KR - PCP - Condensation_LCL - AMP-binding - PCP - Thioesterase
A7979_04525 (ORC16618.1; 3359 aa, - strand): hypothetical protein. predicted role: biosynthetic; domain order AMP-binding - PKS_KR - PP-binding - Condensation_LCL - AMP-binding - PCP - Epimerization - Condensation_DCL

Assembly line
Modules named Unk have no recorded position, so they may be out of order or listed twice.
Module Unk01 on A7979_04520 (NRPS type1): adenylation selecting pyruvic acid [ATP-PPi exchange assay]
Module Unk02 on A7979_04520 (NRPS type1): adenylation selecting valine [Structure-based inference]
Module Unk03 on A7979_04525 (NRPS type1): adenylation selecting 2-ketoisovaleric acid [ATP-PPi exchange assay]
Module Unk04 on A7979_04525 (NRPS type1): adenylation selecting valine [Structure-based inference]

References: PMID 28572325, doi:10.1128/aem.02671-10, doi:10.1248/bpb.29.817